Organism: Caldivirga maquilingensis (strain ATCC 700844 / DSM 13496 / JCM 10307 / IC-167)

Sub-pathway: L-isoleucine from 2-oxobutanoate
Step 2 of 4: Ketol-acid reductoisomerase (NADP(+)), gene ilvC (Cmaq_1168), UniProt A8MDY9, EC 1.1.1.86
  (2R)-2,3-dihydroxy-3-methylbutanoate + NADP(+) = (2S)-2-acetolactate + NADPH + H(+) [RHEA:22068]
  (2R,3R)-2,3-dihydroxy-3-methylpentanoate + NADP(+) = (S)-2-ethyl-2-hydroxy-3-oxobutanoate + NADPH + H(+) [RHEA:13493]
  Cofactors: Mg(2+)
  Evidence for the pathway: by sequence model

Pathway: L-isoleucine biosynthesis (amino-acid biosynthesis) in Caldivirga maquilingensis (strain ATCC 700844 / DSM 13496 / JCM 10307 / IC-167).
